TPGS2
Organism: Homo sapiens
Identifier: Q68CL5
Protein name: Tubulin polyglutamylase complex subunit 2

Regulation collected from pathway and interaction resources:
1. E2F4 (Transcription factor E2F4) regulates transcription of TPGS2 [HTRIdb; PMID 17531812]
2. Binding partners, no direction known: EWSR1 [HPRD, SPIKE; PMID 16189514, 17145710]

Intercellular roles and location: intracellular